Heme A biosynthesis in Listeria monocytogenes serotype 4b (strain CLIP80459)

Class: Porphyrin-containing compound metabolism

Sub-pathway: heme A from heme O
Step 1 of 1: Heme A synthase, gene ctaA (Lm4b_02079), UniProt C1KX11, EC 1.17.99.9
  Fe(II)-heme o + 2 A + H2O => Fe(II)-heme a + 2 AH2 [RHEA:63388]
  Cofactors: heme b
  Location: Cell membrane; Multi-pass membrane protein
  Evidence for the pathway: by sequence model
